# PYGO2
Type: protein
Organism: Homo sapiens
Identifier: Q9BRQ0
Protein name: Pygopus homolog 2

Curated causal relations that act on it:
Cullin4-RBX1-DDB1 (complex: RBX1, CUL4A, DDB1, CRBN) destabilizes PYGO2 by polyubiquitination.
  Evidence (PMID 26170450; Homo sapiens, HEK-293 cell): Here we report that Pygo2 protein is degraded through the ubiquitin/proteasome pathway and is posttranslationally stabilized through phosphorylation by activated phosphatidylinositol 3-kinase/Akt signaling. Specifically, Pygo2 is stabilized upon inhibition of the proteasome, and its intracellular level is regulated by Cullin 4 (Cul4) and DNA damage-binding protein 1 (DDB1), components of the Cul4-DDB1 E3 ubiquitin ligase complex.